Charcot-Marie-Tooth disease, Type 4A, axonal form
Organism: Homo sapiens
Source: DisGeNet, disease

Members (2):
1. GDAP1, LRSAM1